Flavomycin (cpd04144) in ModelSEED biochemistry

formula C69H104N4O35P, charge -3, mass 1579.0; SMILES C=C(C/C=C(\C)CCC=C(C)C)CCC(C)(C)/C=C/CC/C(C)=C/CO[C@H](COP(=O)([O-])O[C@H]1O[C@H](C(=O)[O-])[C@@](C)(O)[C@H](OC(N)=O)[C@H]1O[C@@H]1O[C@H](CO[C@@H]2O[C@H](CO)[C@@H](O)[C@H](O)[C@H]2O)[C@@H](O[C@@H]2O[C@H](C)[C@@H](O[C@@H]3O[C@H](C(=O)NC4C(=O)CCC4=O)[C@H](O)[C@H](O)[C@H]3O)[C@H](O)[C@H]2NC(C)=O)[C@H](O)[C@H]1NC(C)=O)C(=O)[O-]; InChIKey VYVNZUQWVOBOMH-JGYWJTCASA-K

Synonyms: Bambermycin; Moenomycin A; moenomycin

KEGG C06765; MetaCyc MOENOMYCIN

Formed in:
- H2O [inside] + ATP [inside] + Flavomycin [inside] => ADP [inside] + Phosphate [inside] + H+ [inside] + Flavomycin [outside] (rxn18888, EC 3.6.3.44)